Signed pathway graph from BioCarta. Organism: Homo sapiens.

- CaM/Ca ++ is a complex of CAMKII/CaM/Ca ++/CaM/Ca ++, CaM, Ca2+
- CaM/Ca ++ activates or gives rise to (+) Calcineurin
- CaMKK/CaM/Ca ++ is a complex of CaM/Ca ++, CaMKK
- CaMKK/CaM/Ca ++ activates or gives rise to (+) CaMKI/CaM/Ca ++; CamKIV/CaM/Ca ++
- CamKIV/CaM/Ca ++ is a complex of CaM/Ca ++, CAMK4
- CamKIV/CaM/Ca ++ activates or gives rise to (+) CamKIV/CaM/Ca ++
- CaMKI/CaM/Ca ++ is a complex of CaM/Ca ++, CaMKI
- Calcineurin activates or gives rise to (+) MEF2
- MEF2 is released or formed from HDAC5/MEF2
- MEF2 activates or gives rise to (+) PPARGC1A
- CAMKII/CaM/Ca ++/CaM/Ca ++ is a complex of CaM/Ca ++, CAMKII (8)
- CAMKII/CaM/Ca ++/CaM/Ca ++/CaM/Ca ++/CaM/Ca ++ is a complex of CaM/Ca ++, CAMKII/CaM/Ca ++/CaM/Ca ++
- CAMKII/CaM/Ca ++/CaM/Ca ++/CaM/Ca ++/CaM/Ca ++ activates or gives rise to (+) CAMKII/CaM/Ca ++/CaM/Ca ++/CaM/Ca ++/CaM/Ca ++
- HDAC5 is released or formed from CAMKII/CaM/Ca ++/CaM/Ca ++/CaM/Ca ++/CaM/Ca ++, CaMKI/CaM/Ca ++, CamKIV/CaM/Ca ++, HDAC5/MEF2
- HDAC5 activates or gives rise to (+) HDAC5
- 14-3-3/HDAC5 is a complex of YWHAH, HDAC5
- CAMKII (8) is a complex of CAMKII/CaM/Ca ++/CaM/Ca ++
- MEF2/PGC1-alpha is a complex of ESRRA, PPARGC1A, MEF2
- MEF2/PGC1-alpha activates transcription of (+) SLC2A14; ESRRA
- SLC2A14 promotes (+) glucose transport (process)
- PGC1-alpha/PPAR-alpha is a complex of ESRRA, PPARA, PPARGC1A
- PGC1-alpha/PPAR-alpha promotes (+) fatty acid oxidation (process)

Genes (11): CALM3, CAMK1, CAMK4, CAMKK2, ESRRA, HDAC5, MEF2A, PPARA, PPARGC1A, SLC2A14, YWHAH

Pathway: regulation of pgc-1a